Formate hydrogenlyase subunit 6 (hycF, b2720, UniProt P16432); also called FHL subunit 6, Hydrogenase-3 component F

Organism: Escherichia coli K-12 MG1655
General function: Involved in electron carrier activity
Specific function: Probable electron transfer protein for hydrogenase 3

Metabolites
Carbon dioxide; Formic acid; Hydrogen (gas); Hydrogen ion; Ubiquinol-8; Ubiquinone-8

Gene Ontology
Function: binding; electron carrier activity; iron-sulfur cluster binding; metal cluster binding

References
PMID 9278503, PMID 2187144, PMID 16738553